Glycolysis in Albidiferax ferrireducens (strain ATCC BAA-621 / DSM 15236 / T118) (Rhodoferax ferrireducens)

Class: Carbohydrate degradation

Sub-pathway: D-glyceraldehyde 3-phosphate and glycerone phosphate from D-glucose
Step 2 of 4: Glucose-6-phosphate isomerase, gene pgi (Rfer_1127), UniProt Q21ZD5, EC 5.3.1.9
  alpha-D-glucose 6-phosphate = beta-D-fructose 6-phosphate [RHEA:11816]
  Location: Cytoplasm
  Function: Catalyzes the reversible isomerization of glucose-6-phosphate to fructose-6-phosphate.
  Evidence for the pathway: by sequence model

Sub-pathway: D-glyceraldehyde 3-phosphate from glycerone phosphate
Step 1 of 1: Triosephosphate isomerase, gene tpiA (Rfer_1491), UniProt Q21YC9, EC 5.3.1.1
  D-glyceraldehyde 3-phosphate = dihydroxyacetone phosphate [RHEA:18585]
  Location: Cytoplasm
  Function: Involved in the gluconeogenesis. Catalyzes stereospecifically the conversion of dihydroxyacetone phosphate (DHAP) to D-glyceraldehyde-3-phosphate (G3P).
  Evidence for the pathway: by sequence model

Sub-pathway: pyruvate from D-glyceraldehyde 3-phosphate
Step 2 of 5: Phosphoglycerate kinase, gene pgk (Rfer_3690), UniProt Q21S63, EC 2.7.2.3
  (2R)-3-phosphoglycerate + ATP = (2R)-3-phospho-glyceroyl phosphate + ADP [RHEA:14801]
  Location: Cytoplasm
  Evidence for the pathway: by sequence model
Step 3 of 5: 2,3-bisphosphoglycerate-dependent phosphoglycerate mutase, gene gpmA (Rfer_1309), UniProt Q21YW0, EC 5.4.2.11
  (2R)-2-phosphoglycerate = (2R)-3-phosphoglycerate [RHEA:15901]
  Function: Catalyzes the interconversion of 2-phosphoglycerate and 3-phosphoglycerate.
  Evidence for the pathway: by sequence model
Step 4 of 5: Enolase, gene eno (Rfer_2650), UniProt Q21V37, EC 4.2.1.11
  (2R)-2-phosphoglycerate = phosphoenolpyruvate + H2O [RHEA:10164]
  Cofactors: Mg(2+)
  Location: Cytoplasm. Secreted. Cell surface
  Evidence for the pathway: by sequence model
